1-octadecanoyl-2-(9Z,12Z)-octadecadienoyl-sn-glycero-3-phosphocholine + H2O = 1-octadecanoyl-sn-glycero-3-phosphocholine + (9Z,12Z)-octadecadienoate + H(+)
Rhea reaction RHEA:41083

Participants:
- 1-octadecanoyl-2-(9Z,12Z)-octadecadienoyl-sn-glycero-3-phosphocholine [1-octadecanoyl-2-[(9Z,12Z)-octadecadienoyl]-sn-glycero-3-phosphocholine]: CHEBI:84822; formula C44H84NO8P, charge 0; SMILES CCCCC/C=C\C/C=C\CCCCCCCC(=O)O[C@H](COC(=O)CCCCCCCCCCCCCCCCC)COP(=O)([O-])OCC[N+](C)(C)C
- H2O [water]: CHEBI:15377; formula H2O, charge 0; SMILES O
- 1-octadecanoyl-sn-glycero-3-phosphocholine [1-stearoyl-sn-glycero-3-phosphocholine]: CHEBI:73858; formula C26H54NO7P, charge 0; SMILES CCCCCCCCCCCCCCCCCC(=O)OC[C@@H](O)COP(=O)([O-])OCC[N+](C)(C)C
- (9Z,12Z)-octadecadienoate [linoleate]: CHEBI:30245; formula C18H31O2, charge -1; SMILES CCCCC/C=C\C/C=C\CCCCCCCC(=O)[O-]
- H(+) [hydron]: CHEBI:15378; formula H, charge 1; SMILES [H+]
Reaction SMILES (left to right): [H][C@@](COC(=O)CCCCCCCCCCCCCCCCC)(COP(=O)([O-])OCC[N+](C)(C)C)OC(=O)CCCCCCC/C=C\C/C=C\CCCCC.[H]O[H]>>CCCCCCCCCCCCCCCCCC(=O)OC[C@@H](O)COP(=O)([O-])OCC[N+](C)(C)C.CCCCC/C=C\C/C=C\CCCCCCCC(=O)[O-].[H+]
Status: approved, chemically balanced.
